Text mining of the figure suggests these Homo sapiens genes: LRP5, APC, CTNNB1, LRP6
Text mining of the figure suggests these Mus musculus genes: Lrp5, Apc, Ctnnb1, Lrp6

Caption: Canonical Wnt signaling pathway. (a) Cytosolic β-catenin is subjected to proteasomal degradation in the absence of Wnt signaling. (b) Upon Wnt binding to its receptor, β-catenin translocates into the nucleus and activates its downstream genes. Ub: ubiquitin.
Paper: Wnt Signaling and Aging of the Gastrointestinal Tract. Naoki Asano, et al. Int J Mol Sci. 2022 Oct;23(20):12210. PMC9603545, F1
Pathway figure: Wnt Signaling and Aging of the Gastrointestinal Tract
